Pathway: NAD(+) biosynthesis
Organism: Streptococcus mutans serotype c (strain ATCC 700610 / UA159)

Class: Cofactor biosynthesis

Sub-pathway: deamido-NAD(+) from nicotinate D-ribonucleotide
Step 1 of 1: Probable nicotinate-nucleotide adenylyltransferase, gene nadD (SMU_1799), UniProt Q8DSI6, EC 2.7.7.18
  nicotinate beta-D-ribonucleotide + ATP + H(+) = deamido-NAD(+) + diphosphate [RHEA:22860]
  Evidence for the pathway: by sequence model

Sub-pathway: NAD(+) from deamido-NAD(+) (ammonia route)
Step 1 of 1: NH(3)-dependent NAD(+) synthetase, gene nadE (SMU_465), UniProt Q8CWY4, EC 6.3.1.5
  deamido-NAD(+) + NH4(+) + ATP = AMP + diphosphate + NAD(+) + H(+) [RHEA:21188]
  Evidence for the pathway: by sequence model
